Reactive astrocyte COX2-PGE2 production inhibits oligodendrocyte maturation in neonatal white matter injury
Reactive astrocyte COX2-PGE2 production inhibits oligodendrocyte maturation in neonatal white matter injury. Lawrence R Shiow, et al. Glia. ;65(12):2024-2037. PMC5753598, F7

Systemic inflammation from perinatal insults can induce COX2 in reactive glia such as “A2” reactive astrocytes. PGE2 production from COX2 leads to EP1-receptor mediated maturation arrest of OPCs. Indomethacin or COX2-specific inhibitors such as Nimesulide may provide neuroprotection through inhibition of PGE2 production.
